Type: protein
Organism: Homo sapiens

Curated causal relations that act on it:
MAPK8 (Mitogen-activated protein kinase 8) up-regulates the activity of [this protein] by phosphorylation at Ser135 (EGEKESVsPESLKSS).
  Evidence (PMID 18046461; Rattus norvegicus, PC-12 cell; done): JNK phosphorylates Syt 4 at Ser135 in vitro and in vivo.

Regulated entity: SYT4
Identifier: Q9H2B2
Protein name: Synaptotagmin-4